Organism: Psychromonas ingrahamii (strain DSM 17664 / CCUG 51855 / 37)

Sub-pathway: dimethylallyl diphosphate from (2E)-4-hydroxy-3-methylbutenyl diphosphate
Step 1 of 1: 4-hydroxy-3-methylbut-2-enyl diphosphate reductase, gene ispH (Ping_3268), UniProt A1SZP0, EC 1.17.7.4
  isopentenyl diphosphate + 2 oxidized [2Fe-2S]-[ferredoxin] + H2O = (2E)-4-hydroxy-3-methylbut-2-enyl diphosphate + 2 reduced [2Fe-2S]-[ferredoxin] + 2 H(+) [RHEA:24488]
  dimethylallyl diphosphate + 2 oxidized [2Fe-2S]-[ferredoxin] + H2O = (2E)-4-hydroxy-3-methylbut-2-enyl diphosphate + 2 reduced [2Fe-2S]-[ferredoxin] + 2 H(+) [RHEA:24825]
  Cofactors: [4Fe-4S] cluster
  Function: Catalyzes the conversion of 1-hydroxy-2-methyl-2-(E)-butenyl 4-diphosphate (HMBPP) into a mixture of isopentenyl diphosphate (IPP) and dimethylallyl diphosphate (DMAPP). Acts in the terminal step of the DOXP/MEP pathway for isoprenoid precursor biosynthesis.
  Evidence for the pathway: by sequence model

Pathway: dimethylallyl diphosphate biosynthesis (isoprenoid biosynthesis) in Psychromonas ingrahamii (strain DSM 17664 / CCUG 51855 / 37).
